# BceR regulon

Organism: Bacillus halodurans C-125
Source: RegPrecise 3
Regulator type: Transcription factor
Regulation mode: activator
Size: 2 genes in 1 operons
Method: comparative genomics reconstruction; positions are relative to the first gene's start codon

Regulated operons:
Operon bceA-bceB
  Site: TGTGAC-(5)-TGTCAC at -121 (score 7.9)
  bceA (BH3913): ABC transporter involved in bacitracin resistance (ATP-binding protein)
  bceB (BH3914): ABC transporter involved in bacitracin resistance (permease)

Biological process: Bacitracin resistance
Effector: BceS, sensor histidine kinase (bacitracin)
Regulator family: OmpR
Regulator locus tag: BH3911
Regulog: BceR - Bacillales
